Pathway figure: Internalization of exosomes secreted from GSCs carrying miR-26a promotes angiogenesis of HBMECs through the inhibition of PTEN and activating the PI3K/Akt signaling pathway via elevation of VEGF
Paper: Glioma stem cells-derived exosomal miR-26a promotes angiogenesis of microvessel endothelial cells in glioma. Zhi-Fei Wang, et al. J Exp Clin Cancer Res. 2019;38:201. PMC6525364, F8
Candidate Homo sapiens genes, from OCR of the figure and alias matching: VEGFC, AKT3, AKT1, PTEN, VEGFD, AKT2, PGF, VEGFB, VEGFA

Caption: Internalization of exosomes secreted from GSCs carrying miR-26a promotes angiogenesis of HBMECs through the inhibition of PTEN and activating the PI3K/Akt signaling pathway via elevation of VEGF. PI3K, phosphatidylinositol-3 kinases; miR-26a, microRNA-26a; NC, negative control; GSCs, glioma stem cells; PTEN, phosphatase and tensin homolog deleted on chromosome ten; Akt, protein kinase B; HBMECs, human brain microvascular endothelial cells; VEGF, vascular endothelial growth factor
